Organism: Schizosaccharomyces pombe
Source: Gene Ontology annotations (PomBase)

Targets (1):
- cdc2 (SPBC11B10.09), cyclin-dependent protein kinase Cdk1/Cdc2: target of protein tyrosine kinase activity, direct assay, PMID 7982971

Protein: mik1
Regulator gene: SPBC660.14, M phase inhibitor protein kinase Mik1
